yetL regulon
Bacillus subtilis subsp. subtilis str. 168, Abasy Atlas

Regulator gene: BSU07220, transcriptional regulator (FlvL-flavonoids)

Repressed targets (1):
- yetM (BSU07230), oxidoreductase: weak evidence
